The Expanding Role of Delta-like 4 Mediated Notch Signaling in Cardiovascular and Metabolic Diseases
The Expanding Role of Delta-like 4 Mediated Notch Signaling in Cardiovascular and Metabolic Diseases. Daiju Fukuda, et al. Circ J. ;77(10):2462-2468. PMC4545641, F2

The Dll4-mediated Notch signaling activates the NF-κB pathway. Activation of NF-κB increases the expression of MCP-1, which leads to the accumulation and pro-inflammatory activation of macrophages in organs such as arteries, adipose tissue, and the liver. Accumulation of activated macrophages contributes to the pathogenesis of cardiovascular and metabolic disorders, including atherosclerosis, insulin resistance, and fatty liver disease. (Partly modified with permission from Fukuda D, et al.)

Text mining of the figure suggests these Homo sapiens genes: CD36, CCL2, NFKB1
